# Tartrate dehydrogenase (D-malate dehydrogenase [decarboxylating], dmlA, UniProt P76251)

Organism: Escherichia coli K-12
EC: 1.1.1.83

## Reactions catalysed
Tartaric acid + NAD <=> NADH + Hydrogen Ion + 2-Hydroxy-3-oxosuccinate

## Function
Involved in magnesium ion binding. Catalyzes the NAD(+)-dependent oxidative decarboxylation of D-malate into pyruvate. Is essential for aerobic growth on D- malate as the sole carbon source. But is not required for anaerobic D-malate utilization, although DmlA is expressed and active in those conditions. Appears to be not able to use L- tartrate as a substrate for dehydrogenation instead of D-malate.